ModelSEED biochemistry: EC 4.1.1 (part 1 of 3)

339 reactions.

2-Hydroxyethylenedicarboxylate carboxy-lyase (pyruvate-forming) (rxn00164): H+ + enol-Oxaloacetate => CO2 + Pyruvate. EC 4.1.1.-; KEGG R00219; MetaCyc RXN-21383
phenylpyruvate carboxy-lyase (phenylacetaldehyde-forming) (rxn01003): H+ + Phenylpyruvate => CO2 + alpha-Tolualdehyde. EC 4.1.1.-, 4.1.1.43, 4.1.4.3; KEGG R01377; MetaCyc PHENYLPYRUVATE-DECARBOXYLASE-RXN; BiGG PPYRDC, R01377; Rhea 14185, 14186, 14187, 14188; also called Decarboxylase; Phenylpyruvate carboxy-lyase; phenylpyruvate carboxy-lyase; phenylpyruvate decarboxylase
UDP-D-glucuronate carboxy-lyase (UDP-D-apiose-forming) (rxn01009): H+ + UDPglucuronate <=> CO2 + UDP-apiose. EC 4.1.1.-; KEGG R01386; MetaCyc RXN-7770
3-Sulfo-L-alanine carboxy-lyase (taurine-forming) (rxn01231): H+ + L-Cysteate => CO2 + Taurine. EC 4.1.1.-, 4.1.1.15, 4.1.1.29; KEGG R01682; MetaCyc CYSTAUR-RXN; BiGG SALADC2; Rhea 25221, 25222, 25223, 25224; also called 3-Sulfoalanine carboxy-lyase
R02518 (rxn01824): NADPH + O2 + Homogentisate => H2O + NADP + CO2 + Gentisate aldehyde. EC 4.1.1.-; KEGG R02518; not balanced as written (CI:2)
R02669 (rxn01931): H+ + 3-Hydroxyanthranilate => CO2 + o-Aminophenol. EC 4.1.1.-; KEGG R02669
phenylacrylic acid decarboxylase (rxn02118): H+ + 4-Coumarate => CO2 + 4-Vinylphenol. EC 4.1.1.-; KEGG R02952; MetaCyc RXN-802; Rhea 33227, 33228, 33229, 33230
D-Ribulose 1,5-bisphosphate oxygenase (rxn02251): O2 + D-Ribulose 1,5-bisphosphate => 2 H+ + 3-Phosphoglycerate + 2-Phosphoglycolate. EC 4.1.1.-, 4.1.1.39; KEGG R03140; MetaCyc RXN-961; Rhea 36631, 36632, 36633, 36634; also called D-Ribulose 1,5-bisphosphate carboxy-lyase (dimerizing); D-ribulose-1,5-bisphosphate cleaving dioxygenase; D-ribulose-1,5-bisphosphate oxygenase
2-oxo-5-Guanidinopentanoate carboxy-lyase (rxn02274): H+ + 2-Oxo-5-guanidinopentanoate => CO2 + 4-Guanidinobutanal. EC 4.1.1.-, 4.1.1.75; KEGG R03178; MetaCyc 4.1.1.75-RXN; Rhea 11340, 11341, 11342, 11343; also called 5-guanidino-2-oxo-pentanoate carboxy-lyase (4-guanidinobutanal-forming); 5-guanidino-2-oxopentanoate decarboxylase; Oxoarginine decarboxylase; alpha-ketoarginine decarboxylase
R03367 (rxn02415): H+ + Caffeate => CO2 + 3,4-Dihydroxystyrene. EC 4.1.1.-; KEGG R03367; MetaCyc RXN-21078
R04172 (rxn02913): H+ + 3-Hydroxy-L-kynurenine => CO2 + 3-Hydroxykynurenamine. EC 4.1.1.-; KEGG R04172
R04223 (rxn02948): H2O + H+ + 4-Oxalocrotonate => CO2 + 4-Hydroxy-2-oxovalerate. EC 4.1.1.-; KEGG R04223
R04515 (rxn03111): H2O + 2,3-Dioxo-L-gulonate => CO2 + L-Xylonate. EC 4.1.1.-; KEGG R04515
rxn03225 (rxn03225): CO2 + 2-Hexaprenylphenol => 3-Hexaprenyl-4,5-dihydroxybenzoate. EC 4.1.1.-; not balanced as written (MI:H:1/O:-1|CI:1)
R04732 (rxn03235): H+ + 5-Amino-4-imidazole carboxylate => CO2 + Aminoimidazole. EC 4.1.1.-; KEGG R04732; MetaCyc R62-RXN
R04784 (rxn03274): H2O + 2,3-Dioxo-L-gulonate => CO2 + L-Lyxonate. EC 4.1.1.-; KEGG R04784
R04885 (rxn03338): Leucodopachrome => CO2 + H+ + DHI. EC 4.1.1.-; KEGG R04885; not balanced as written (CI:-2)
3-octaprenyl-4-hydroxybenzoate carboxy-lyase (rxn03393): H+ + 3-Octaprenyl-4-hydroxybenzoate => CO2 + 2-Octaprenylphenol. EC 4.1.1.-; KEGG R04986; MetaCyc 3-OCTAPRENYL-4-OHBENZOATE-DECARBOX-RXN; BiGG OPHBDC; Rhea 27778, 27779, 27780, 27781; also called Octaprenyl-hydroxybenzoate decarboxylase; Octaprenyl-hydroxybenzoatedecarboxylase
R05087 (rxn03447): H+ + 4-Hydroxy-L-threonine => CO2 + 3-Aminopropane-1,2-diol. EC 4.1.1.-; dG'0 -3.1 +/- 1.2 kcal/mol (Group contribution); KEGG R05087
R05376 (rxn03677): H+ + DDA => CO2 + DDM. EC 4.1.1.-; KEGG R05376
2-Hydroxy-3-carboxy-6-oxo-7-methylocta-2,4-dienoate carboxy-lyase (rxn03678): H+ + 2-Hydroxy-3-carboxy-6-oxo-7-methylocta-2,4-dienoate => CO2 + 2-Hydroxy-6-oxo-7-methylocta-2,4-dienoate. EC 4.1.1.-; KEGG R05377; MetaCyc RXN-667
2-oxo-4-hydroxy-4-carboxy-5-ureidoimidazoline decarboxylase (rxn04456): H+ + 5-Hydroxy-2-oxo-4-ureido-2,5-dihydro-1H-imidazole-5-carboxylate => CO2 + Allantoin. EC 4.1.1.-; KEGG R06604; MetaCyc RXN-6201; also called allantoin synthetase
3-cyano-L-alanine carboxy-lyase (3-aminopropiononitrile-forming) (rxn04465): H+ + L-3-Cyanoalanine => CO2 + 3-Aminopropiononitrile. EC 4.1.1.-; KEGG R06614
R06866 (rxn04680): H+ + 3-Hexaprenyl-4-hydroxy-5-methoxybenzoate => CO2 + 2-Hexaprenyl-6-methoxyphenol. EC 4.1.1.-; KEGG R06866; MetaCyc RXN3O-73; BiGG 3HPH5MBDCm; Rhea 44768, 44769, 44770, 44771; also called 3-Hexaprenyl-4-hydroxy-5-methoxybenzoate decarboxylase
R06925 (rxn04734): H+ + 2-Hydroxyisophthalic acid <=> CO2 + SALC. EC 4.1.1.-; KEGG R06925
R06973 (rxn04782): H+ + 3-Oxopropanoate => CO2 + Acetaldehyde. EC 4.1.1.-; dG'0 -4.3 +/- 1.1 kcal/mol (Group contribution); KEGG R06973; MetaCyc RXN-16013; Rhea 45160, 45161, 45162, 45163
4-hydroxy-3-polyprenylbenzoate carboxy-lyase (rxn11642): CO2 + 2-Polyprenylphenol <=> H+ + 4-Hydroxy-3-polyprenylbenzoate. EC 4.1.1.-; KEGG R04985
RXN-9238.c (rxn13044): H+ + Nonaprenyl-4-hydroxybenzoate => CO2 + 2-nonaprenylphenol. EC 4.1.1.-, 4.1.1.98; MetaCyc RXN-9238; BiGG PAD1; Rhea 44576, 44577, 44578, 44579; also called Phenylacrylic acid decarboxylase
3-polyprenyl-4-hydroxy-5-methoxybenzoate carboxy-lyase (2-polyprenyl-6-methoxyphenol-forming) (rxn14114): H+ + 3-Polyprenyl-4-hydroxy-5-methoxybenzoate <=> CO2 + 2-Polyprenyl-6-methoxyphenol. EC 4.1.1.-; KEGG R08772; also called 3-polyprenyl-4-hydroxy-5-methoxybenzoate carboxy-lyase; 3-polyprenyl-4-hydroxy-5-methoxybenzoate carboxy-lyase(2-polyprenyl-6-methoxyphenol-forming)
gamma-L-glutamyl-[acp] carboxy-lyase (4-aminobutyryl-[acp]-forming) (rxn15861): gamma-L-Glutamyl-ACP <=> CO2 + GABA-ACP. EC 4.1.1.-, 4.1.1.95; KEGG R08907
carboxyspermidine carboxy-lyase (spermidine-forming) (rxn15949): H+ + Carboxyspermidine => CO2 + Spermidine. EC 4.1.1.-, 4.1.1.96; KEGG R09081; MetaCyc RXN-11564; also called carboxyspermidine decarboxylase
carboxynorspermidine carboxy-lyase (norspermidine-forming) (rxn15950): Carboxynorspermidine => CO2 + Bis(3-aminopropyl)amine. EC 4.1.1.-, 4.1.1.96; KEGG R09082; MetaCyc RXN-9380; Rhea 34099, 34100, 34101, 34102; also called carboxynorspermidine decarboxylase
R09164 (rxn16026): H+ + Phenanthrene-4,5-dicarboxylate <=> CO2 + Phenanthrene-4-carboxylate. EC 4.1.1.-; KEGG R09164
R09207 (rxn16069): H+ + 4,5-Chrysenedicarboxylate <=> CO2 + 4-Chrysenecarboxylate. EC 4.1.1.-; KEGG R09207
R09208 (rxn16070): H+ + 4,5-Chrysenedicarboxylate <=> CO2 + 5-Chrysenecarboxylate. EC 4.1.1.-; KEGG R09208
phenylpyruvate decarboxylase (rxn20539): H+ + Phenylpyruvate => CO2 + alpha-Tolualdehyde. EC 4.1.1.-, 4.1.1.43, 4.1.4.3; KEGG R01377; MetaCyc PHENYLPYRUVATE-DECARBOXYLASE-RXN; BiGG PPYRDC, R01377; Rhea 14185, 14186, 14187, 14188; also called Decarboxylase; Phenylpyruvate carboxy-lyase; phenylpyruvate carboxy-lyase; phenylpyruvate carboxy-lyase (phenylacetaldehyde-forming); obsolete duplicate of rxn01003
RXN-11669.c (rxn22039): H+ + 3-oxo-myristate => CO2 + 2-tridecanone. EC 4.1.1.-; MetaCyc RXN-11669
5-chloro-4-hydroxy-2-oxopentanoate decarboxylase (acylating) (rxn22075): CoA + 5-chloro-4-hydroxy-2-oxopentanoate + Oxidized-ferredoxins <=> CO2 + H+ + 4-chloro-3-hydroxybutyryl-CoA + Reduced-ferredoxins. EC 4.1.1.-; MetaCyc RXN-11718; not balanced as written (CI:1)
L-glutamyl-[BtrI acyl-carrier protein] decarboxylase (rxn23474): L-Glutamyl-BtrI-Acyl-Carrier-Prtoeins <=> CO2 + GABA-ACP. EC 4.1.1.-, 4.1.1.95; MetaCyc RXN-13214
RXN-13248.c (rxn23506): H+ + 3-Oxo acid <=> CO2 + Methylketones. EC 4.1.1.-; MetaCyc RXN-13248; not balanced as written (MI:C:1/H:2)
RXN-5641.c (rxn24108): L-Serine + H+ => CO2 + Aminoethanol. EC 4.1.1.-; dG'0 -3.1 +/- 0.9 kcal/mol (Group contribution); MetaCyc RXN-5641; Rhea 45824, 45825, 45826, 45827
RXN-801.c (rxn24563): H+ + Ferulate => CO2 + 4-Vinylguaiacol. EC 4.1.1.-, 4.1.1.102; MetaCyc RXN-801; Rhea 33807, 33808, 33809, 33810
RXN-803.c (rxn24574): H+ + (E)-Cinnamate => CO2 + Styrene. EC 4.1.1.-; MetaCyc RXN-803; Rhea 46920, 46921, 46922, 46923
RXN-9174.c (rxn25418): H+ + 2-(2-methylidenecyclopropyl)-3-oxobutanedioic acid => CO2 + 2-methylene-alpha-oxocyclopropanepropanoic acid. EC 4.1.1.-; MetaCyc RXN-9174
RXN-9223.c (rxn25457): H+ + 3-heptaprenyl-4-hydroxybenzoate => CO2 + 2-heptaprenylphenol. EC 4.1.1.-; MetaCyc RXN-9223; Rhea 44572, 44573, 44574, 44575
RXN-9231.c (rxn25461): H+ + 3-decaprenyl-4-hydroxybenzoate => CO2 + 2-decaprenylphenol. EC 4.1.1.-; MetaCyc RXN-9231; Rhea 44580, 44581, 44582, 44583
RXN-9283.c (rxn25479): H+ + 3-(3,7,11,15,19,23-octamethyltetracosa-2,6,10,14,18,22-hexaenyl) -4-hydroxy-5-methoxy-benzoic acid => CO2 + 2-Octaprenyl-6-methoxyphenol. EC 4.1.1.-; MetaCyc RXN-9283
RXN-9284.c (rxn25480): H+ + 3-(3,7,11,15,19,23-nonamethyltetracosa-2,6,10,14,18,22-hexaenyl) -4-hydroxy-5-methoxy-benzoic acid => CO2 + 2-methoxy-6-(all-trans-nonaprenyl)phenol. EC 4.1.1.-; MetaCyc RXN-9284
RXN-9285.c (rxn25481): H+ + 3-(3,7,11,15,19,23-decamethyltetracosa-2,6,10,14,18,22-hexaenyl) -4-hydroxy-5-methoxy-benzoic acid => CO2 + 2-methoxy-6-(all-trans-decaprenyl)phenol. EC 4.1.1.-; MetaCyc RXN-9285
RXN-9288.c (rxn25483): H+ + 3-(3,7,11,15,19,23-heptamethyltetracosa-2,6,10,14,18,22-hexaenyl) -4-hydroxy-5-methoxy-benzoic acid => CO2 + 2-methoxy-6-(all-trans-heptaprenyl)phenol. EC 4.1.1.-; MetaCyc RXN-9288
RXN-961.d (rxn25701): O2 + D-Ribulose 1,5-bisphosphate => 2 H+ + 3-Phosphoglycerate + 2-Phosphoglycolate. EC 4.1.1.-, 4.1.1.39; KEGG R03140; MetaCyc RXN-961; Rhea 36631, 36632, 36633, 36634; also called D-Ribulose 1,5-bisphosphate carboxy-lyase (dimerizing); D-Ribulose 1,5-bisphosphate oxygenase; D-ribulose-1,5-bisphosphate cleaving dioxygenase; D-ribulose-1,5-bisphosphate oxygenase; obsolete duplicate of rxn02251
3-Hexaprenyl-4-hydroxy-5-methoxybenzoate decarboxylase, mitochondrial (rxn30329): H+ + 3-Hexaprenyl-4-hydroxy-5-methoxybenzoate => CO2 + 2-Hexaprenyl-6-methoxyphenol. EC 4.1.1.-; KEGG R06866; MetaCyc RXN3O-73; BiGG 3HPH5MBDCm; Rhea 44768, 44769, 44770, 44771; also called 3-Hexaprenyl-4-hydroxy-5-methoxybenzoate decarboxylase; obsolete duplicate of rxn04680
RXN-6201 (rxn30865): H+ + 5-Hydroxy-2-oxo-4-ureido-2,5-dihydro-1H-imidazole-5-carboxylate => CO2 + Allantoin. EC 4.1.1.-; KEGG R06604; MetaCyc RXN-6201; also called 2-oxo-4-hydroxy-4-carboxy-5-ureidoimidazoline decarboxylase; allantoin synthetase; obsolete duplicate of rxn04456, rxn35436
phenylpyruvate carboxy-lyase (phenylacetaldehyde-forming) (rxn31656): CO2 + alpha-Tolualdehyde => ADP + Phenylpyruvate. EC 4.1.1.-; not balanced as written (MI:C:-10/H:-11/N:-5/O:-10/P:-2|CI:4)
R02669_c (rxn31664): CO2 + o-Aminophenol => ADP + 3-Hydroxyanthranilate. EC 4.1.1.-; not balanced as written (MI:C:-10/H:-11/N:-5/O:-10/P:-2|CI:4)
3-octaprenyl-4-hydroxybenzoate carboxy-lyase (rxn31691): CO2 + 2-Octaprenylphenol => ADP + 3-Octaprenyl-4-hydroxybenzoate. EC 4.1.1.-; not balanced as written (MI:C:-10/H:-11/N:-5/O:-10/P:-2|CI:4)
R06973_c (rxn31722): CO2 + Acetaldehyde => ADP + 3-Oxopropanoate. EC 4.1.1.-; not balanced as written (MI:C:-10/H:-11/N:-5/O:-10/P:-2|CI:4)
- (rxn31807): H+ + 3-Hydroxyanthranilate => CO2 + o-Aminophenol. EC 4.1.1.-; KEGG R02669; obsolete duplicate of rxn01931, rxn31808
- (rxn31808): H+ + 3-Hydroxyanthranilate => CO2 + o-Aminophenol. EC 4.1.1.-; KEGG R02669; obsolete duplicate of rxn01931, rxn31807
RXN-5641 (rxn32788): L-Serine + H+ => CO2 + Aminoethanol. EC 4.1.1.-; dG'0 -3.1 +/- 0.9 kcal/mol (Group contribution); MetaCyc RXN-5641; Rhea 45824, 45825, 45826, 45827; obsolete duplicate of rxn24108, rxn32793
RXN-5641 (rxn32793): L-Serine + H+ => CO2 + Aminoethanol. EC 4.1.1.-; dG'0 -3.1 +/- 0.9 kcal/mol (Group contribution); MetaCyc RXN-5641; Rhea 45824, 45825, 45826, 45827; obsolete duplicate of rxn24108, rxn32788
3-polyprenyl-4-hydroxy-5-methoxybenzoate carboxy-lyase (rxn33541): H+ + 3-Polyprenyl-4-hydroxy-5-methoxybenzoate <=> CO2 + 2-Polyprenyl-6-methoxyphenol. EC 4.1.1.-; KEGG R08772; also called 3-polyprenyl-4-hydroxy-5-methoxybenzoate carboxy-lyase (2-polyprenyl-6-methoxyphenol-forming); 3-polyprenyl-4-hydroxy-5-methoxybenzoate carboxy-lyase(2-polyprenyl-6-methoxyphenol-forming); obsolete duplicate of rxn14114
4-hydroxy-3-polyprenylbenzoate carboxy-lyase (rxn33766): CO2 + 2-Polyprenylphenol <=> H+ + 4-Hydroxy-3-polyprenylbenzoate. EC 4.1.1.-; KEGG R04985; obsolete duplicate of rxn11642
allantoin synthetase (rxn35436): H+ + 5-Hydroxy-2-oxo-4-ureido-2,5-dihydro-1H-imidazole-5-carboxylate => CO2 + Allantoin. EC 4.1.1.-; KEGG R06604; MetaCyc RXN-6201; also called 2-oxo-4-hydroxy-4-carboxy-5-ureidoimidazoline decarboxylase; obsolete duplicate of rxn04456, rxn30865
unnamed reaction (rxn40604): H+ + trans-Aconitate => CO2 + Itaconate. EC 4.1.1.z; MetaCyc RXN-19902; Rhea 57728, 57729, 57730, 57731
unnamed reaction (rxn40618): 3-[(3Z,6Z,9Z,12Z)-pentadeca-3,6,9,12-tetraen-1-yl]-4-[(2Z,5Z,8Z,11Z)-tetradeca-2,5,8,11-tetraen-1-yl]oxetan-2-one => CO2 + 3,6,9,12,15,19,22,25,28-hentriacontanonaene. EC 4.1.1.o; MetaCyc RXN-18563
unnamed reaction (rxn40650): H+ + (4E,9R,11R)-9,11-dihydroxy-2,4-dimethyl-3-oxotriacont-4-enoate => CO2 + (4E)-9,11-dihydroxy-4-methyl-triacont-4-en-3-one. EC 4.1.1.M4; MetaCyc RXN-17268
unnamed reaction (rxn44320): FAD + H+ + 1'-carboxy-chondrochloren B <=> CO2 + FADH2 + chondrochloren B. EC 4.1.1.M3; MetaCyc RXN-17064
unnamed reaction (rxn45714): H+ + 2-hydroxy-3-carboxy-6-methoxy-hexa-2,4-dienoate => CO2 + 2-hydroxy-6-methoxy-hexa-2,4-dienoate. EC 4.1.1.M8; MetaCyc RXN-18113
unnamed reaction (rxn45949): H+ + 2-({[(2S)-2-amino-2-carboxyethyl]carbamoyl}methyl)-2-hydroxybutanedioate => CO2 + 2-[(2-aminoethylcarbamoyl)methyl]-2-hydroxybutanedioate. EC 4.1.1.y; MetaCyc RXN-19821
pyruvate carboxy-lyase (acetaldehyde-forming) (rxn00168): Pyruvate + H+ => CO2 + Acetaldehyde. EC 4.1.1.1; dG'0 -3.5 +/- 1.2 kcal/mol (Group contribution); KEGG R00224; MetaCyc RXN-6161; BiGG PDC1, PDC5, PDC6, PYRDC; Rhea 45484, 45485, 45486, 45487; also called Pyruvate carboxy-lyase; pyruvate decarboxylase; pyruvatedecarboxylase
R00755 (rxn00544): TPP + Acetaldehyde <=> 2-Hydroxyethyl-ThPP. EC 4.1.1.1; dG'0 -2.6 +/- 0.5 kcal/mol (eQuilibrator); KEGG R00755; also called pyruvate decarboxylase, putative
2-oxo-acid carboxy-lyase (aldehyde-forming) (rxn05882): H+ + 2-Oxo acid <=> CO2 + RCHO. EC 4.1.1.1; KEGG R00636; also called 2-Oxo-acid carboxy-lyase
RXN-7692.c (rxn13209): H+ + 4MOP => CO2 + 3-Methylbutanal. EC 4.1.1.1; dG'0 -4.1 +/- 1.0 kcal/mol (Group contribution); MetaCyc RXN-7692; BiGG 4MOPDC; Rhea 54360, 54361, 54362, 54363; also called 4-Methyl-2-oxopentanoate decarboxylase
2-oxo-acid carboxy-lyase (aldehyde-forming) (rxn20652): H+ + 2-Oxo-carboxylates <=> CO2 + Aldehydes. EC 4.1.1.1; MetaCyc PYRUVATE-DECARBOXYLASE-RXN; also called 2-oxo-acid carboxy-lyase; alpha-carboxylase; alpha-ketoacid carboxylase; pyruvate decarboxylase
2-oxo-acid carboxy-lyase (aldehyde-forming) (rxn20653): H+ + 2-Oxo-carboxylates <=> CO2 + Aldehydes. EC 4.1.1.1; MetaCyc PYRUVATE-DECARBOXYLASE-RXN; also called 2-oxo-acid carboxy-lyase; alpha-carboxylase; alpha-ketoacid carboxylase; pyruvate decarboxylase; obsolete duplicate of rxn20652
RXN-6161.n (rxn24132): Pyruvate + H+ => CO2 + Acetaldehyde. EC 4.1.1.1; dG'0 -3.5 +/- 1.2 kcal/mol (Group contribution); KEGG R00224; MetaCyc RXN-6161; BiGG PDC1, PDC5, PDC6, PYRDC; Rhea 45484, 45485, 45486, 45487; also called Pyruvate carboxy-lyase; pyruvate carboxy-lyase (acetaldehyde-forming); pyruvate decarboxylase; pyruvatedecarboxylase; obsolete duplicate of rxn00168, rxn28118
RXN-7643.c (rxn24344): H+ + 3-Methyl-2-oxobutanoate => CO2 + isobutanal. EC 4.1.1.1, 4.1.1.72; dG'0 -4.1 +/- 1.0 kcal/mol (Group contribution); MetaCyc RXN-7643; Rhea 54356, 54357, 54358, 54359
RXN-7643.n (rxn24345): H+ + 3-Methyl-2-oxobutanoate => CO2 + isobutanal. EC 4.1.1.1, 4.1.1.72; dG'0 -4.1 +/- 1.0 kcal/mol (Group contribution); MetaCyc RXN-7643; Rhea 54356, 54357, 54358, 54359; obsolete duplicate of rxn24344, rxn28344
Pyruvate decarboxylase (rxn28117): 2-Oxo-Acids <=> CO2 + Aldehydes. EC 4.1.1.1; also called Pyruvic decarboxylase; alpha-carboxylase; alpha-ketoacid carboxylase; not balanced as written (CPDFORMERROR)
RXN-6161.m (rxn28118): Pyruvate + H+ => CO2 + Acetaldehyde. EC 4.1.1.1; dG'0 -3.5 +/- 1.2 kcal/mol (Group contribution); KEGG R00224; MetaCyc RXN-6161; BiGG PDC1, PDC5, PDC6, PYRDC; Rhea 45484, 45485, 45486, 45487; also called Pyruvate carboxy-lyase; pyruvate carboxy-lyase (acetaldehyde-forming); pyruvate decarboxylase; pyruvatedecarboxylase; obsolete duplicate of rxn00168, rxn24132
RXN-7643.m (rxn28344): H+ + 3-Methyl-2-oxobutanoate => CO2 + isobutanal. EC 4.1.1.1, 4.1.1.72; dG'0 -4.1 +/- 1.0 kcal/mol (Group contribution); MetaCyc RXN-7643; Rhea 54356, 54357, 54358, 54359; obsolete duplicate of rxn24344, rxn24345
RXN-7692.m (rxn28351): H+ + 4MOP => CO2 + 3-Methylbutanal. EC 4.1.1.1; dG'0 -4.1 +/- 1.0 kcal/mol (Group contribution); MetaCyc RXN-7692; BiGG 4MOPDC; Rhea 54360, 54361, 54362, 54363; also called 4-Methyl-2-oxopentanoate decarboxylase; obsolete duplicate of rxn13209
pyruvate decarboxylase, putative (rxn31364): 2-Hydroxyethyl-ThPP <=> TPP + Acetaldehyde. EC 4.1.1.1; dG'0 2.6 +/- 0.5 kcal/mol (eQuilibrator); KEGG R00755; obsolete duplicate of rxn00544, rxn31365
pyruvate decarboxylase, putative (rxn31365): 2-Hydroxyethyl-ThPP <=> TPP + Acetaldehyde. EC 4.1.1.1; dG'0 2.6 +/- 0.5 kcal/mol (eQuilibrator); KEGG R00755; obsolete duplicate of rxn00544, rxn31364
pyruvate carboxy-lyase (acetaldehyde-forming) (rxn31646): CO2 + Acetaldehyde => ADP + Pyruvate. EC 4.1.1.1; not balanced as written (MI:C:-10/H:-11/N:-5/O:-10/P:-2|CI:4)
2-oxo-acid carboxy-lyase (aldehyde-forming) (rxn31648): ADP + 2-Oxo acid <=> CO2 + RCHO. EC 4.1.1.1; not balanced as written (MI:C:-10/H:-11/N:-5/O:-10/P:-2|CI:4)
Pyruvate decarboxylase (rxn38911): Glyoxalate + H+ <=> CO2 + Formaldehyde. EC 4.1.1.1; dG'0 -2.9 +/- 1.1 kcal/mol (Group contribution); also called Pyruvic decarboxylase; alpha-carboxylase; alpha-ketoacid carboxylase
Oxalate carboxy-lyase (rxn00373): H+ + Oxalate => CO2 + Formate. EC 4.1.1.2; KEGG R00522; MetaCyc OXALATE-DECARBOXYLASE-RXN; BiGG OXADC; Rhea 16509, 16510, 16511, 16512; also called Oxalate decarboxylase; oxalate carboxy-lyase (formate-forming); oxalate decarboxylase
Oxalate decarboxylase (rxn34248): H+ + Oxalate => CO2 + Formate. EC 4.1.1.2; KEGG R00522; MetaCyc OXALATE-DECARBOXYLASE-RXN; BiGG OXADC; Rhea 16509, 16510, 16511, 16512; also called Oxalate carboxy-lyase; oxalate carboxy-lyase; oxalate carboxy-lyase (formate-forming); obsolete duplicate of rxn00373
methyloxaloacetate carboxy-lyase (2-oxobutanoate-forming) (rxn00736): H+ + Methyloxaloacetate => CO2 + 2-Oxobutyrate. EC 4.1.1.3; dG'0 -3.1 +/- 1.0 kcal/mol (Group contribution); KEGG R00995; MetaCyc RXN-7746
D-4-Hydroxy-2-oxoglutarate glyoxylate-lyase (rxn15044): D-4-Hydroxy-2-oxoglutarate <=> Pyruvate + Glyoxalate. EC 4.1.1.3, 4.1.2.14, 4.1.3.16; dG'0 2.8 +/- 0.4 kcal/mol (openTECR); KEGG R00471; Rhea 30687, 30688, 30689, 30690
D-4-Hydroxy-2-oxoglutarate glyoxylate-lyase (rxn33237): D-4-Hydroxy-2-oxoglutarate <=> Pyruvate + Glyoxalate. EC 4.1.1.3, 4.1.2.14, 4.1.3.16; dG'0 2.8 +/- 0.4 kcal/mol (openTECR); KEGG R00471; Rhea 30687, 30688, 30689, 30690; obsolete duplicate of rxn15044, rxn33258, rxn33259
D-4-Hydroxy-2-oxoglutarate glyoxylate-lyase (rxn33258): D-4-Hydroxy-2-oxoglutarate <=> Pyruvate + Glyoxalate. EC 4.1.1.3, 4.1.2.14, 4.1.3.16; dG'0 2.8 +/- 0.4 kcal/mol (openTECR); KEGG R00471; Rhea 30687, 30688, 30689, 30690; obsolete duplicate of rxn15044, rxn33237, rxn33259
D-4-Hydroxy-2-oxoglutarate glyoxylate-lyase (rxn33259): D-4-Hydroxy-2-oxoglutarate <=> Pyruvate + Glyoxalate. EC 4.1.1.3, 4.1.2.14, 4.1.3.16; dG'0 2.8 +/- 0.4 kcal/mol (openTECR); KEGG R00471; Rhea 30687, 30688, 30689, 30690; obsolete duplicate of rxn15044, rxn33237, rxn33258
Acetoacetate carboxy-lyase (acetone-forming) (rxn00995): H+ + Acetoacetate => CO2 + Acetone. EC 4.1.1.4; dG'0 -7.8 +/- 1.1 kcal/mol (Group contribution); KEGG R01366; MetaCyc ACETOACETATE-DECARBOXYLASE-RXN; Rhea 19729, 19730, 19731, 19732; also called Acetoacetate carboxy-lyase; acetoacetate carboxy-lyase; acetoacetate decarboxylase; acetoacetic acid decarboxylase
2-Acetolactate carboxy-lyase (rxn02113): H+ + ALCTT => CO2 + ACTN. EC 4.1.1.5; dG'0 -1.7 +/- 1.1 kcal/mol (Group contribution); KEGG R02947
(S)-2-Hydroxy-2-methyl-3-oxobutanoate carboxy-lyase (rxn15383): H+ + (S)-2-Acetolactate => CO2 + (R)-Acetoin. EC 4.1.1.5; dG'0 -1.7 +/- 1.1 kcal/mol (Group contribution); KEGG R02948; MetaCyc ACETOLACTATE-DECARBOXYLASE-RXN; BiGG ACLDC; Rhea 21580, 21581, 21582, 21583; also called (2S)-2-hydroxy-2-methyl-3-oxobutanoate carboxy-lyase [(3R)-3-hydroxybutan-2-one-forming]; (S)-2-hydroxy-2-methyl-3-oxobutanoate carboxy-lyase [(3R)-3-hydroxybutan-2-one-forming]; (S)-2-hydroxy-2-methyl-3-oxobutanoate carboxy-lyase [(R)-2-acetoin-forming]; acetolactate decarboxylase
cis-Aconitate carboxy-lyase (rxn01605): H+ + cis-Aconitate => CO2 + Itaconate. EC 4.1.1.6; KEGG R02243; MetaCyc ACONITATE-DECARBOXYLASE-RXN; Rhea 15253, 15254, 15255, 15256; also called CAD; aconitate decarboxylase; cis-aconitate carboxy-lyase (itaconate-forming); cis-aconitic decarboxylase
benzoylformate carboxy-lyase (benzaldehyde-forming) (rxn01294): H+ + Benzoylformate => CO2 + Benzaldehyde. EC 4.1.1.7; KEGG R01764; MetaCyc BENZOYLFORMATE-DECARBOXYLASE-RXN; BiGG BENZ; Rhea 23368, 23369, 23370, 23371; also called benzoylformate carboxy-lyase; benzoylformate decarboxylase; phenylglyoxylate decarboxylase
4-Hydroxybenzoylformate carboxy-lyase (rxn01933): H+ + 4-Hydroxybenzoylformate => CO2 + p-Hydroxybenzaldehyde. EC 4.1.1.7; KEGG R02672; MetaCyc HYDROXYBENZOYLFORMATE-DECARBOXYLASE-RXN; also called Hydroxybenzoylformate decarboxylase
oxalyl-CoA carboxy-lyase (formyl-CoA-forming) (rxn01395): H+ + Oxalyl-CoA <=> CO2 + Formyl-CoA. EC 4.1.1.8; KEGG R01908; MetaCyc OXALYL-COA-DECARBOXYLASE-RXN; BiGG OXCDC; Rhea 19333, 19334, 19335, 19336; also called Oxalyl-CoA carboxy-lyase; Oxalyl-CoA decarboxylase; oxalyl coenzyme A decarboxylase; oxalyl-CoA carboxy-lyase
malonyl-CoA carboxy-lyase (acetyl-CoA-forming) (rxn00174): H+ + Malonyl-CoA => CO2 + Acetyl-CoA. EC 4.1.1.9; KEGG R00233; MetaCyc MALONYL-COA-DECARBOXYLASE-RXN; BiGG MCD; Rhea 18781, 18782, 18783, 18784; also called Malonyl-CoA Decarboxylase; Malonyl-CoA carboxy-lyase; Malonyl-CoA decarboxylase; malonyl coenzyme A decarboxylase
methylmalonyl-CoA carboxy-lyase (rxn03674): H+ + Methylmalonyl-CoA => CO2 + Propionyl-CoA. EC 4.1.1.9; KEGG R05373
Malonyl-CoA decarboxylase (rxn27986): H+ + Malonyl-CoA => CO2 + Acetyl-CoA. EC 4.1.1.9; KEGG R00233; MetaCyc MALONYL-COA-DECARBOXYLASE-RXN; BiGG MCD; Rhea 18781, 18782, 18783, 18784; also called Malonyl-CoA carboxy-lyase; malonyl coenzyme A decarboxylase; malonyl-CoA carboxy-lyase; malonyl-CoA carboxy-lyase (acetyl-CoA-forming); obsolete duplicate of rxn00174, rxn32740
Malonyl-CoA decarboxylase (rxn32740): H+ + Malonyl-CoA => CO2 + Acetyl-CoA. EC 4.1.1.9; KEGG R00233; MetaCyc MALONYL-COA-DECARBOXYLASE-RXN; BiGG MCD; Rhea 18781, 18782, 18783, 18784; also called Malonyl-CoA carboxy-lyase; malonyl coenzyme A decarboxylase; malonyl-CoA carboxy-lyase; malonyl-CoA carboxy-lyase (acetyl-CoA-forming); obsolete duplicate of rxn00174, rxn27986
L-aspartate 1-carboxy-lyase (beta-alanine-forming) (rxn00346): L-Aspartate + H+ => CO2 + beta-Alanine. EC 4.1.1.11, 4.1.1.15; dG'0 -3.1 +/- 0.9 kcal/mol (Group contribution); KEGG R00489; MetaCyc ASPDECARBOX-RXN; BiGG ASP1DC, U98; Rhea 19497, 19498, 19499, 19500; also called L-Aspartate 1-carboxy-lyase; L-aspartate 1-carboxy-lyase; L-aspartate alpha-decarboxylase; aspartate 1-decarboxylase
L-aspartate 4-carboxy-lyase (L-alanine-forming) (rxn00279): L-Aspartate + H+ => CO2 + L-Alanine. EC 4.1.1.12; dG'0 -4.9 +/- 0.9 kcal/mol (Group contribution); KEGG R00397; MetaCyc ASPARTATE-4-DECARBOXYLASE-RXN; Rhea 12621, 12622, 12623, 12624; also called L-Aspartate 4-carboxy-lyase; L-aspartate 4-carboxy-lyase; L-aspartate beta-decarboxylase; L-cysteine sulfinate acid desulfinase
3-Sulfino-L-alanine 4-carboxy-lyase (rxn00624): H+ + 3-Sulfinoalanine <=> L-Alanine + Sulfur dioxide. EC 4.1.1.12; KEGG R00863; BiGG CYSSADS; also called L-cysteine sulfinic acid desulfurase
L-valine carboxy-lyase (2-methylpropanamine-forming) (rxn01046): H+ + L-Valine => CO2 + Isobutylamine. EC 4.1.1.14; dG'0 -3.1 +/- 1.1 kcal/mol (Group contribution); KEGG R01437; MetaCyc VALINE-DECARBOXYLASE-RXN; Rhea 18989, 18990, 18991, 18992; also called L-Valine carboxy-lyase; L-valine carboxy-lyase; leucine decarboxylase; valine decarboxylase
L-glutamate 1-carboxy-lyase (4-aminobutanoate-forming) (rxn00194): L-Glutamate + H+ => CO2 + GABA. EC 4.1.1.15; dG'0 -3.1 +/- 1.0 kcal/mol (Group contribution); KEGG R00261; MetaCyc GLUTDECARBOX-RXN; BiGG GAD1, GLUDC; Rhea 17785, 17786, 17787, 17788; also called Glutamate Decarboxylase; GlutamateDecarboxylase; L-Glutamate 1-carboxy-lyase; L-aspartate-alpha-decarboxylase
3-Sulfino-L-alanine carboxy-lyase (rxn01784): H+ + 3-Sulfinoalanine => CO2 + Hypotaurine. EC 4.1.1.15, 4.1.1.29; KEGG R02466; MetaCyc SULFINOALANINE-DECARBOXYLASE-RXN; Rhea 16877, 16878, 16879, 16880; also called 3-sulfino-L-alanine carboxy-lyase (hypotaurine-forming); CADCase/CSADCase; CSAD; L-cysteinesulfinic acid decarboxylase
arginine decarboxylase, chloroplast (rxn34786): L-Glutamate + H+ => CO2 + GABA. EC 4.1.1.15; dG'0 -3.1 +/- 1.0 kcal/mol (Group contribution); KEGG R00261; MetaCyc GLUTDECARBOX-RXN; BiGG GAD1, GLUDC; Rhea 17785, 17786, 17787, 17788; also called Glutamate Decarboxylase; GlutamateDecarboxylase; L-Glutamate 1-carboxy-lyase; L-aspartate-alpha-decarboxylase; obsolete duplicate of rxn00194
3-Hydroxy-L-glutamate 1-carboxy-lyase (rxn02886): H+ + 3-Hydroxy-L-glutamate => CO2 + GABOB. EC 4.1.1.16; dG'0 -3.1 +/- 1.1 kcal/mol (Group contribution); KEGG R04135; MetaCyc HYDROXYGLUTAMATE-DECARBOXYLASE-RXN; Rhea 14073, 14074, 14075, 14076; also called 3-hydroxy-L-glutamate 1-carboxy-lyase (4-amino-3-hydroxybutanoate-forming); hydroxyglutamate decarboxylase
L-ornithine carboxy-lyase (putrescine-forming) (rxn00470): Ornithine + H+ => CO2 + Putrescine. EC 4.1.1.17; KEGG R00670; MetaCyc ORNDECARBOX-RXN; BiGG ORNDC; Rhea 22964, 22965, 22966, 22967; also called L-Ornithine carboxy-lyase; L-ornithine carboxy-lyase; Ornithine decarboxylase; SpeC
Ornithine Decarboxylase (rxn30044): H+ + Ornithine => CO2 + Putrescine. EC 4.1.1.17; BiGG ORNDC, SPE1
Ornithine decarboxylase (rxn31975): Ornithine + H+ => CO2 + Putrescine. EC 4.1.1.17; KEGG R00670; MetaCyc ORNDECARBOX-RXN; BiGG ORNDC; Rhea 22964, 22965, 22966, 22967; also called L-Ornithine carboxy-lyase; L-ornithine carboxy-lyase; L-ornithine carboxy-lyase (putrescine-forming); SpeC; obsolete duplicate of rxn00470, rxn31977
Ornithine decarboxylase (rxn31977): Ornithine + H+ => CO2 + Putrescine. EC 4.1.1.17; KEGG R00670; MetaCyc ORNDECARBOX-RXN; BiGG ORNDC; Rhea 22964, 22965, 22966, 22967; also called L-Ornithine carboxy-lyase; L-ornithine carboxy-lyase; L-ornithine carboxy-lyase (putrescine-forming); SpeC; obsolete duplicate of rxn00470, rxn31975
ornithine decarboxylase, chloroplast (rxn35373): H+ + Ornithine => CO2 + Putrescine. EC 4.1.1.17; BiGG ORNDC, SPE1; also called Ornithine Decarboxylase; ornithine decarboxylase; obsolete duplicate of rxn30044
L-lysine carboxy-lyase (cadaverine-forming) (rxn00322): L-Lysine + H+ => CO2 + Cadaverine. EC 4.1.1.18; KEGG R00462; MetaCyc LYSDECARBOX-RXN; BiGG LYSDC; Rhea 22352, 22353, 22354, 22355; also called L-Lysine carboxy-lyase; L-lysine carboxy-lyase; lysine decarboxylase
lysine decarboxylase (rxn20057): L-Lysine + H+ => CO2 + Cadaverine. EC 4.1.1.18; KEGG R00462; MetaCyc LYSDECARBOX-RXN; BiGG LYSDC; Rhea 22352, 22353, 22354, 22355; also called L-Lysine carboxy-lyase; L-lysine carboxy-lyase; L-lysine carboxy-lyase (cadaverine-forming); obsolete duplicate of rxn00322
L-arginine carboxy-lyase (agmatine-forming) (rxn00405): L-Arginine + H+ => CO2 + Agmatine. EC 4.1.1.19; KEGG R00566; MetaCyc ARGDECARBOX-RXN; BiGG ARGDC, ARGDCpp; Rhea 17641, 17642, 17643, 17644; also called Arginine decarboxylase; L-Arginine carboxy-lyase; L-arginine carboxy-lyase; SpeA
L-arginine carboxy-lyase (agmatine-forming) (rxn19180): L-Arginine + H+ => CO2 + Agmatine. EC 4.1.1.19; KEGG R00566; MetaCyc ARGDECARBOX-RXN; BiGG ARGDC, ARGDCpp; Rhea 17641, 17642, 17643, 17644; also called Arginine decarboxylase; L-Arginine carboxy-lyase; L-arginine carboxy-lyase; SpeA; obsolete duplicate of rxn00405, rxn32213, rxn35371
Arginine decarboxylase (rxn32213): L-Arginine + H+ => CO2 + Agmatine. EC 4.1.1.19; KEGG R00566; MetaCyc ARGDECARBOX-RXN; BiGG ARGDC, ARGDCpp; Rhea 17641, 17642, 17643, 17644; also called L-Arginine carboxy-lyase; L-arginine carboxy-lyase; L-arginine carboxy-lyase (agmatine-forming); SpeA; obsolete duplicate of rxn00405, rxn19180, rxn35371
arginine decarboxylase, mitochondrial (rxn35371): L-Arginine + H+ => CO2 + Agmatine. EC 4.1.1.19; KEGG R00566; MetaCyc ARGDECARBOX-RXN; BiGG ARGDC, ARGDCpp; Rhea 17641, 17642, 17643, 17644; also called Arginine decarboxylase; L-Arginine carboxy-lyase; L-arginine carboxy-lyase; L-arginine carboxy-lyase (agmatine-forming); obsolete duplicate of rxn00405, rxn19180, rxn32213
meso-2,6-diaminoheptanedioate carboxy-lyase (L-lysine-forming) (rxn00313): H+ + meso-2,6-Diaminopimelate => CO2 + L-Lysine. EC 4.1.1.20; KEGG R00451; MetaCyc DIAMINOPIMDECARB-RXN; BiGG DAPDC; Rhea 15101, 15102, 15103, 15104; also called DAP-decarboxylase; diaminopimelate decarboxylase; diaminopimelatedecarboxylase; diaminopimelic acid decarboxylase
DIAMINOPIMDECARB-RXN.d (rxn27788): H+ + meso-2,6-Diaminopimelate => CO2 + L-Lysine. EC 4.1.1.20; KEGG R00451; MetaCyc DIAMINOPIMDECARB-RXN; BiGG DAPDC; Rhea 15101, 15102, 15103, 15104; also called DAP-decarboxylase; diaminopimelate decarboxylase; diaminopimelatedecarboxylase; diaminopimelic acid decarboxylase; obsolete duplicate of rxn00313
Diaminopimelate Decarboxylase (rxn33985): H+ + meso-2,6-Diaminopimelate => CO2 + Lysine. EC 4.1.1.20
1-(5-phospho-D-ribosyl)-5-amino-4-imidazolecarboxylate carboxy-lyase (rxn02938): H+ + 5'-Phosphoribosyl-4-carboxy-5-aminoimidazole <=> CO2 + AIR. EC 4.1.1.21; KEGG R04209; MetaCyc AIRCARBOXY-RXN; BiGG ADE2, AIRCr; Rhea 10792, 10793, 10794, 10795; also called 1-(5-phosphoribosyl)-5-amino-4-imidazolecarboxylate carboxy-lyase; 5-amino-1-(5-phospho-D-ribosyl)imidazole-4-carboxylate carboxy-lyase; 5-amino-1-(5-phospho-D-ribosyl)imidazole-4-carboxylate carboxy-lyase [5-amino-1-(5-phospho-D-ribosyl)imidazole-forming]; 5-amino-1-ribosylimidazole 5-phosphate carboxylase
AIRCARBOXY-RXN.d (rxn33097): H+ + 5'-Phosphoribosyl-4-carboxy-5-aminoimidazole <=> CO2 + AIR. EC 4.1.1.21; KEGG R04209; MetaCyc AIRCARBOXY-RXN; BiGG ADE2, AIRCr; Rhea 10792, 10793, 10794, 10795; also called 1-(5-Phospho-D-ribosyl)-5-amino-4-imidazolecarboxylate carboxy-lyase; 1-(5-phospho-D-ribosyl)-5-amino-4-imidazolecarboxylate carboxy-lyase; 1-(5-phosphoribosyl)-5-amino-4-imidazolecarboxylate carboxy-lyase; 5-amino-1-(5-phospho-D-ribosyl)imidazole-4-carboxylate carboxy-lyase; obsolete duplicate of rxn02938, rxn38026
AIRCARBOXY-RXN.e (rxn38026): H+ + 5'-Phosphoribosyl-4-carboxy-5-aminoimidazole <=> CO2 + AIR. EC 4.1.1.21; KEGG R04209; MetaCyc AIRCARBOXY-RXN; BiGG ADE2, AIRCr; Rhea 10792, 10793, 10794, 10795; also called 1-(5-Phospho-D-ribosyl)-5-amino-4-imidazolecarboxylate carboxy-lyase; 1-(5-phospho-D-ribosyl)-5-amino-4-imidazolecarboxylate carboxy-lyase; 1-(5-phosphoribosyl)-5-amino-4-imidazolecarboxylate carboxy-lyase; 5-amino-1-(5-phospho-D-ribosyl)imidazole-4-carboxylate carboxy-lyase; obsolete duplicate of rxn02938, rxn33097
L-histidine carboxy-lyase (histamine-forming) (rxn00866): 2 H+ + L-Histidine => CO2 + Histamine. EC 4.1.1.22, 4.1.1.28; KEGG R01167; MetaCyc HISTIDINE-DECARBOXYLASE-RXN; BiGG HISDC; Rhea 20840, 20841, 20842, 20843; also called L-Histidine carboxy-lyase; L-histidine carboxy-lyase; L-histidine decarboxylase; histidine decarboxylase; not balanced as written (MI:+:1/H:-1|CI:-1)
L-histidine carboxy-lyase (histamine-forming) (rxn32344): 2 H+ + L-Histidine => CO2 + Histamine. EC 4.1.1.22, 4.1.1.28; KEGG R01167; MetaCyc HISTIDINE-DECARBOXYLASE-RXN; BiGG HISDC; Rhea 20840, 20841, 20842, 20843; also called L-Histidine carboxy-lyase; L-histidine carboxy-lyase; L-histidine decarboxylase; histidine decarboxylase; not balanced as written (MI:+:1/H:-1|CI:-1); obsolete duplicate of rxn00866, rxn32347
L-histidine carboxy-lyase (histamine-forming) (rxn32347): 2 H+ + L-Histidine => CO2 + Histamine. EC 4.1.1.22, 4.1.1.28; KEGG R01167; MetaCyc HISTIDINE-DECARBOXYLASE-RXN; BiGG HISDC; Rhea 20840, 20841, 20842, 20843; also called L-Histidine carboxy-lyase; L-histidine carboxy-lyase; L-histidine decarboxylase; histidine decarboxylase; not balanced as written (MI:+:1/H:-1|CI:-1); obsolete duplicate of rxn00866, rxn32344